MNXR152378: 2-hydroxymuconate tautomerase

Reaction: 2-hydroxyhepta-2,4-dienedioic acid = cis-2-oxohept-3-enedioic acid
Mass and charge balanced.
Compounds:
- 2-hydroxyhepta-2,4-dienedioic acid (MNXM727971; chebi:1162), C7H8O5, charge 0, SMILES O=C(O)C/C=C/C=C(\O)C(=O)O
- cis-2-oxohept-3-enedioic acid (MNXM727972; chebi:1254), C7H8O5, charge 0, SMILES O=C(O)CC/C=C\C(=O)C(=O)O
EC numbers: 5.3.2.6 (2-hydroxymuconate tautomerase); 5.3.3.-

The same reaction in each source database:
- KEGG R04134: 2-Oxohept-3-enedioate <=> 2-Hydroxyhepta-2,4-dienedioate
- SABIO-RK 3855: 2-Oxohept-3-enedioate = 2-Hydroxyhepta-2,4-dienedioate
- VMH HHDDI: 2-Hydroxyhepta-2-4-dienedioate => 2-Oxohept-3-ene-1,7-dioate
